Multiple Roles and Interactions of Tbx4 and Tbx5 in Development of the Respiratory System
Multiple Roles and Interactions of Tbx4 and Tbx5 in Development of the Respiratory System. Ripla Arora, et al. PLoS Genet. 2012 Aug;8(8):e1002866. PMC3410851, F9

(A) Lung and trachea specification begins at E9.0 in the ventral foregut and at this time Tbx5 expression (light purple) is adjacent to the presumptive endoderm. Later, Tbx4 and Tbx5 expression (dark purple) is in mesenchyme associated with the lung and trachea. Tbx5 but not Tbx4 is important for specification of bilateral lung buds and the trachea. (B) Magnification of box shown in (A) representing the events in the growing tip during branching morphogenesis. Grey denotes epithelium and purple denotes mesenchyme. Tbx4 and Tbx5 interact with each other and act upstream of the Fgf10 signaling pathway. Decrease in Tbx4 and Tbx5 affects mesenchymal Fgf10 expression and expression of its targets in the epithelium – Bmp4, Spry2 and Etv5 – but not the expression of the epithelial Fgf10 receptor Fgfr2. In addition to Fgf10 expression in the mesenchyme, Tbx4 and Tbx5 also control the expression of an unknown factor(s) (X) that is essential for activation of the Fgf10 signaling pathway. Furthermore, Tbx4 and Tbx5 act upstream of Wnt2 in the mesenchyme. (C) In the trachea and the main stem bronchi Tbx4 and Tbx5 either control Sox9 expression, which in turn regulates cartilage condensation, or Tbx4 and Tbx5 regulate another factor (X) essential for chondrogenesis secondarily affecting Sox9 expression.

Automatic matches of the figure's words to Homo sapiens gene names (unchecked): TBX5, WNT2, WNT2B, TBX4, SPRY2, FGFR2, FGF10, BMP4, SOX9
